Pathway figure: Drug-specific T cell responses
Paper: Idiosyncratic Adverse Drug Reactions: Current Concepts. Jack Uetrecht, et al. Pharmacol Rev. 2013 Apr;65(2):779-808. PMC3639727, Fig. 2

Caption: Drug-specific T cell responses. HLA-restriction and mechanisms of antigen presentation. AMajor pathway of antigen presentation listed. Hapten-specific T cells are often stimulated with drug-derived antigens binding directly to MHC. For carbamazepine and abacavir, drug-protein antigens have not been characterized. Thus, the hapten hypothesis has not been tested.
